HMG CoA Synthesis

Functional roles, each with the reactions it catalyses.

Isovaleryl-CoA dehydrogenase (EC 1.3.99.10)
  Crotonyl-CoA + FADH2 => FAD + Butyryl-CoA (rxn00872)
  FADH2 + Dimethylacryloyl-CoA => FAD + Isovaleryl-CoA (rxn02866)
Acetoacetyl-CoA synthetase [leucine] (EC 6.2.1.16)
  ATP + CoA + Palmitate <=> PPi + AMP + Palmitoyl-CoA (rxn00947)
  ATP + CoA + Acetoacetate <=> PPi + AMP + Acetoacetyl-CoA (rxn00988)
Hydroxymethylglutaryl-CoA lyase (EC 4.1.3.4)
  HMG-CoA <=> Acetyl-CoA + Acetoacetate (rxn00991)
Acetoacetyl-CoA synthetase (EC 6.2.1.16)
  ATP + CoA + Acetoacetate <=> PPi + AMP + Acetoacetyl-CoA (rxn00988)
Methylglutaconyl-CoA hydratase (EC 4.2.1.18)
  HMG-CoA <=> H2O + 3-Methylglutaconyl-CoA (rxn01504)
Biotin carboxylase of methylcrotonyl-CoA carboxylase (EC 6.3.4.14)
  ATP + H2CO3 + Dimethylacryloyl-CoA <=> ADP + Phosphate + H+ + 3-Methylglutaconyl-CoA (rxn02889)
Methylcrotonyl-CoA carboxylase biotin-containing subunit (EC 6.4.1.4)
  ATP + H2CO3 + Dimethylacryloyl-CoA <=> ADP + Phosphate + H+ + 3-Methylglutaconyl-CoA (rxn02889)
Methylcrotonyl-CoA carboxylase carboxyl transferase subunit (EC 6.4.1.4)
  ATP + H2CO3 + Dimethylacryloyl-CoA <=> ADP + Phosphate + H+ + 3-Methylglutaconyl-CoA (rxn02889)

Class: Amino Acids and Derivatives > Branched-chain amino acids